Sieve element, shoot apex
Solanum lycopersicum, GreenCells

Tissue: shoot apex

Published markers (4):
- LOC101249174 (protein SIEVE ELEMENT OCCLUSION B):  -
- LOC101251462 (protein SIEVE ELEMENT OCCLUSION B-like):  -
- LOC101251765 (protein SIEVE ELEMENT OCCLUSION B-like):  -
- LOC101263509 (protein SIEVE ELEMENT OCCLUSION B-like):  -
